Diphenylpyraline H1-Antihistamine Blood Vessel Constriction Action Pathway (SMP0175014)

Organism: Homo sapiens
Category: Metabolite Pathway / Drug Action

Description
Diphenylpyraline is an antihistamine used for the treatment of allergic rhinitis, hay fever, and allergic skin disorders. H1-antihistamines interfere with the agonist action of histamine at the H1 receptor and are administered to attenuate inflammatory process in order to treat conditions such as allergic rhinitis, allergic conjunctivitis, and urticaria. H1-antihistamines act on H1 receptors in T-cells to inhibit the immune response, in blood vessels to constrict dilated blood vessels, and in smooth muscles of lungs and intestines to relax those muscles. Allergies causes blood vessel dilation which causes swelling (edema) and fluid leakage. Diphenylpyraline inhibits the H1 histamine receptor on blood vessel endothelial cells. This normally activates the Gq signalling cascade which activates phospholipase C which catalyzes the production of Inositol 1,4,5-trisphosphate (IP3) and Diacylglycerol (DAG). Because of the inhibition, IP3 doesn't activate the release of calcium from the sarcoplasmic reticulum, and DAG doesn't activate the release of calcium into the cytosol of the endothelial cell. This causes a low concentration of calcium in the cytosol, and it, therefore, cannot bind to calmodulin. Calcium bound calmodulin is required for the activation of the calmodulin-binding domain of nitric oxide synthase. The inhibition of nitric oxide synthesis prevents the activation of myosin light chain phosphatase. This causes an accumulation of myosin light chain-phosphate which causes the muscle to contract and the blood vessel to constrict, decreasing the swelling and fluid leakage from the blood vessels caused by allergens.

Proteins
Protein kinase C alpha type (PRKCA, P17252); Histamine H1 receptor (HRH1, P35367); Nitric oxide synthase, endothelial (NOS3, P29474); Voltage-dependent P/Q-type calcium channel subunit alpha-1A (CACNA1A, O00555); Voltage-dependent L-type calcium channel subunit beta-1 (CACNB1, Q02641); Voltage-dependent calcium channel subunit alpha-2/delta-2 (CACNA2D2, Q9NY47); Inositol 1,4,5-trisphosphate receptor type 1 (ITPR1, Q14643); Myosin light chain 3 (MYL3, P08590); Calmodulin-1 (CALM1, P0DP23); Myosin light chain kinase, smooth muscle (MYLK, Q15746); Phospholipase; Calmodulin

Genes in the diagram
GNAQ, PLCB1, PPP1CB

Compounds and other labels in the diagram
Activation; Calcium; Citrulline; diacylglycerol; Diphenylpyraline; FAD; Flavin Mononucleotide; Histamine; Hydrogen Ion; Inhibition; Inositol 1,4,5-trisphosphate; L-Arginine; Magnesium; Manganese; NADP; NADPH; Nitric oxide; Oxygen; Phosphatidylinositol 4,5-bisphosphate; Protein; Tetrahydrobiopterin; Water

References
PMID 22035879, PMID 7913608, PMID 2174351, PMID 11752352, PMID 2890562, PMID 6701456, PMID 6387510, PMID 1678430, PMID 4074605, PMID 6449094, PMID 29126136, PMID 6385987, PMID 7925473, PMID 12508121, PMID 3417683, PMID 3357795, PMID 2789520